# Abscisic acid biosynthesis, plants, 9'-cis-neoxanthin/9-cis-violaxanthin => abscisic acid
KEGG module M00372
Class: Pathway modules > Biosynthesis of terpenoids and polyketides > Plant terpenoid biosynthesis

Reaction steps:
1. 9'-cis-Neoxanthin => Xanthoxin. 9'-cis-Neoxanthin + Oxygen <=> Xanthoxin + C25-Allenic-apo-aldehyde (R06952, EC 1.13.11.51); catalysed by 9-cis-epoxycarotenoid dioxygenase (NCED, K09840). Genes: Arabidopsis NCED5, NCED9, NCED3, NCED6, NCED2, NCED4.
2. New starting compound: 9-cis-Violaxanthin => Xanthoxin. 9-cis-Violaxanthin + Oxygen <=> Xanthoxin + C25-Epoxy-apo-aldehyde (R06953, EC 1.13.11.51); catalysed by 9-cis-epoxycarotenoid dioxygenase (NCED, K09840). Genes: Arabidopsis NCED5, NCED9, NCED3, NCED6, NCED2, NCED4.
3. Xanthoxin => Abscisic aldehyde. Xanthoxin + NAD+ <=> Abscisic aldehyde + NADH + H+ (R06954, EC 1.1.1.288); catalysed by xanthoxin dehydrogenase (ABA2, K09841). Genes: Arabidopsis ABA2.
4. Abscisic aldehyde => Abscisate. Abscisic aldehyde + H2O + Oxygen <=> Abscisate + Hydrogen peroxide (R06957, EC 1.2.3.14); catalysed by abscisic-aldehyde oxidase (AAO3, K09842). Genes: Arabidopsis AAO3.

Required orthologs, block by block:
1. 9-cis-epoxycarotenoid dioxygenase (NCED, K09840)
2. xanthoxin dehydrogenase (ABA2, K09841)
3. abscisic-aldehyde oxidase (AAO3, K09842)

Logical definition:
K09840 K09841 K09842

Pathways:
* Carotenoid biosynthesis (map00906)
* Metabolic pathways (map01100)
* Biosynthesis of secondary metabolites (map01110)
